RARRES1 (Homo sapiens): relations recorded in Comparative Toxicogenomics Database
Gene-to-gene relations here were derived automatically, often by joining two papers through a shared chemical. They need not mean that one gene acts on the other.

RARRES1 has its expression controlled by INS [PMID 28628672]; NOG [PMID 27188386]; PPARA [PMID 19710929].
RARRES1 is affected by (-)-epigallocatechin 3-gallate [PMID 22079256]; 17beta-estradiol [PMID 17404688]; 2,2',5,5'-tetrachlorobiphenyl [PMID 36804509]; 2,3,7,8-tetrachlorodibenzodioxine [PMID 19770486, 21296121, 25270620]; 3,4-dichloroaniline [PMID 24172598]; 3-isobutyl-1-methyl-7H-xanthine [PMID 28628672]; 4,4'-sulfonyldiphenol [PMID 25912373]; 5-aza-2'-deoxycytidine [PMID 18803327, 28458013]; 8'-apo-beta,psi-caroten-8'-al [PMID 17034753]; 9-cis-retinoic acid [PMID 17034753]; Aflatoxin B2 alpha [PMID 30157460]; Arsenic [PMID 32525701]; Phosphorus [PMID 17715259]; S-(1,2-dichlorovinyl)-L-cysteine [PMID 35811015]; Zinc deficiency [PMID 16979875]; aflatoxin B1 [PMID 19770486, 28458013, 30157460]; all-trans-4-oxoretinoic acid [PMID 17034753]; all-trans-4-oxoretinol [PMID 17034753]; all-trans-retinoic acid [PMID 17034753]; all-trans-retinol [PMID 17034753]; amphotericin B [PMID 28534445]; aristolochic acid A [PMID 33212167]; azathioprine [PMID 19192274]; belinostat [PMID 27188386]; benzo[a]pyrene [PMID 27901495, 30157460].
RARRES1 is affected by benzo[a]pyrene diol epoxide I [PMID 20382639]; beta-carotene [PMID 17034753]; bisphenol A [PMID 22576693, 25181051, 25912373, 28628672, 32145629, 32156529 and 1 more]; butanal [PMID 26079696]; calcitriol [PMID 14996990, 26485663]; cisplatin [PMID 27392435]; cobalt dichloride [PMID 19376846]; dexamethasone [PMID 25047013, 28628672]; diuron [PMID 24172598]; dorsomorphin [PMID 27188386]; indometacin [PMID 28628672]; isotretinoin [PMID 16575387]; lipopolysaccharide [PMID 35811015]; methotrexate [PMID 19192274]; methylmercury chloride [PMID 28001369]; paracetamol [PMID 21420995, 29067470, 29246445]; paricalcitol [PMID 17715259]; perfluorononanoic acid [PMID 28558994, 32588087]; perfluorooctane-1-sulfonic acid [PMID 28558994, 32588087]; perfluorooctanoic acid [PMID 28558994, 32588087]; phorbol 13-acetate 12-myristate [PMID 16979875]; pirinixic acid [PMID 19710929]; potassium chromate [PMID 22079256]; progesterone [PMID 17404688, 21540246]; silicon dioxide [PMID 25895662].
RARRES1 is affected by sodium arsenite [PMID 29301061, 34032870]; sodium aurothiomalate [PMID 19192274]; thimerosal [PMID 27188386]; trichostatin A [PMID 18803327, 24935251]; tungsten molecular entity [PMID 28666766]; valproic acid [PMID 23179753, 24935251, 25979313, 26272509, 27188386, 28001369 and 1 more].